HNRNPUL2 (heterogeneous nuclear ribonucleoprotein U-like 2)
Signalling relations curated in SPIKE. Organism: Homo sapiens.

Interacts with: EIF4A2 (IP) [PMID 17353931]